MNXR143962: reaction in the MetaNetX namespace

Reaction: 10,2'-dihydroxy-4'-methoxy-isoflav-8-ene-7-one (MNXM148600) + 2 NADP(+) (MNXM5) + H2O (WATER) = 2 H(+) (MNXM1) + O2 (MNXM735438) + 2 NADPH (MNXM738702) + (-)-vestitol (MNXM739702)
Mass and charge balanced.
Compounds:
- 10,2'-dihydroxy-4'-methoxy-isoflav-8-ene-7-one (MNXM148600; metacycM:CPD-17503), C16H18O5, charge 0, SMILES COC1=CC=C([C@@H]2COC3=CC(=O)CCC3(O)C2)C(O)=C1
- NADP(+) (MNXM5; chebi:58349), C21H25N7O17P3, charge -3, SMILES NC(=O)C1=CC=C[N+]([C@@H]2O[C@H](COP(=O)([O-])OP(=O)([O-])OC[C@H]3O[C@@H](N4C=NC5=C4N=CN=C5N)[C@H](OP(=O)([O-])[O-])[C@@H]3O)[C@@H](O)[C@H]2O)=C1
- H2O (WATER; mnx:WATER), H2O, charge 0, SMILES [H]O[H]
- H(+) (MNXM1; mnx:PROTON), H, charge 1, SMILES [H+]
- O2 (MNXM735438; chebi:15379), O2, charge 0, SMILES O=O
- NADPH (MNXM738702; chebi:57783), C21H26N7O17P3, charge -4, SMILES NC(=O)C1=CN([C@@H]2O[C@H](COP(=O)([O-])OP(=O)([O-])OC[C@H]3O[C@@H](N4C=NC5=C4N=CN=C5N)[C@H](OP(=O)([O-])[O-])[C@@H]3O)[C@@H](O)[C@H]2O)C=CC1
- (-)-vestitol (MNXM739702; chebi:80392), C16H16O4, charge 0, SMILES COC1=CC(O)=C([C@@H]2COC3=CC(O)=CC=C3C2)C=C1
EC numbers: 1.14.13

The same reaction in each source database:
- MetaCyc RXN-16257: 7,2'-dihydroxy-4'-methoxyisoflavan + 2 NADPH + 2 H+ + dioxygen => 10,2'-dihydroxy-4'-methoxy-isoflav-8-ene-7-one + 2 NADP+ + H2O
- ModelSEED rxn44368: 2 NADPH + O2 + 2 H+ + (-)-Vestitol = H2O + 2 NADP + 10,2'-dihydroxy-4'-methoxy-isoflav-8-ene-7-one
